MNXR202988: reaction in the MetaNetX namespace

Reaction: S-methyl-thiohydantoin-5-propanoate (MNXM1410616) + H2O (WATER) = hydantoin-5-propanoate (MNXM4617) + methanethiol (MNXM652)
Mass and charge balanced.
Compounds:
- S-methyl-thiohydantoin-5-propanoate (MNXM1410616; chebi:229685), C7H9N2O3S, charge -1, SMILES CSC1=NC(CCC(=O)[O-])=C(O)N1
- H2O (WATER; mnx:WATER), H2O, charge 0, SMILES [H]O[H]
- hydantoin-5-propanoate (MNXM4617; chebi:133476), C6H7N2O4, charge -1, SMILES O=C([O-])CCC1NC(=O)NC1=O
- methanethiol (MNXM652; chebi:16007), CH4S, charge 0, SMILES [H]SC([H])([H])[H]

The same reaction in each source database:
- Rhea 79219: S-methyl-thiohydantoin-5-propanoate + H2O = hydantoin-5-propanoate + methanethiol
